WNT3A
Organism: Homo sapiens
Protein name: Protein Wnt-3a

Ligands in cell-cell communication lists:
- CER1 (Cerberus): listed by OmniPath ligrecextra; inhibition
- DKK1 (Dickkopf-related protein 1): listed by OmniPath ligrecextra; inhibition; PMID 11448771, 17804805, 22807036, 19339249
- DKK2 (Dickkopf-related protein 2): listed by OmniPath ligrecextra; inhibition
- DKK4 (Dickkopf-related protein 4): listed by OmniPath ligrecextra; inhibition
- DRAXIN (Draxin): listed by OmniPath ligrecextra; inhibition
- FRZB (Secreted frizzled-related protein 3): listed by OmniPath ligrecextra; inhibition; PMID 17462603
- IGFBP4 (Insulin-like growth factor-binding protein 4): listed by OmniPath ligrecextra; inhibition
- NOTUM (Palmitoleoyl-protein carboxylesterase NOTUM): listed by OmniPath ligrecextra; inhibition
- PORCN (Protein-serine O-palmitoleoyltransferase porcupine): listed by OmniPath ligrecextra; stimulation; PMID 35831507, 10866835, 20826466
- RSPO1 (R-spondin-1): listed by OmniPath ligrecextra; stimulation
- RSPO2 (R-spondin-2): listed by OmniPath ligrecextra; stimulation
- RSPO3 (R-spondin-3): listed by OmniPath ligrecextra; stimulation
- RSPO4 (R-spondin-4): listed by OmniPath ligrecextra; stimulation
- SERPINF1 (Pigment epithelium-derived factor): listed by OmniPath ligrecextra; inhibition
- SFRP1 (Secreted frizzled-related protein 1): listed by OmniPath ligrecextra; inhibition; PMID 17462603
- SFRP2 (Secreted frizzled-related protein 2): listed by OmniPath ligrecextra; inhibition; PMID 17462603
- SFRP4 (Secreted frizzled-related protein 4): listed by OmniPath ligrecextra; inhibition
- SFRP5 (Secreted frizzled-related protein 5): listed by OmniPath ligrecextra; inhibition
- SOST (Sclerostin): listed by OmniPath ligrecextra; inhibition
- SOSTDC1 (Sclerostin domain-containing protein 1): listed by OmniPath ligrecextra; inhibition
- WIF1 (Wnt inhibitory factor 1): listed by OmniPath ligrecextra; inhibition; PMID 19755491